# Ampicillin sodium
KEGG compound C13652

## Properties
- Formula: C16H18N3O4S. Na
- Exact mass: 371.0916
- Mol weight: 371.3866

## Comment
- Same as: D02119

## Cross-references
- CAS: 69-52-3
- PubChem: 853993
- ChEBI: 34535
- NIKKAJI: J4.868B
